Signed pathway graph from Reactome. Organism: Homo sapiens.

- CYCS activates or gives rise to (+) CYCS
- DIABLO activates or gives rise to (+) DIABLO

Genes (2): CYCS, DIABLO

Pathway: Release of apoptotic factors from the mitochondria